EC 5.4.3.3: lysine 5,6-aminomutase

Other names: adenosylcobalamin-dependent D-lysine 5,6-aminomutase; beta-lysine 5,6-aminomutase; beta-lysine mutase; D-lysine 5,6-aminomutase
Class: Isomerases (EC 5.-.-.-) > Intramolecular transferases (EC 5.4.-.-) > Transferring amino groups (EC 5.4.3.-)
Reaction catalysed:
- (3S)-3,6-diaminohexanoate = (3S,5S)-3,5-diaminohexanoate
- D-lysine = (2R,5S)-2,5-diaminohexanoate
Rhea reactions: D-lysine = (2R,5S)-2,5-diaminohexanoate (RHEA:18241); (3S)-3,6-diaminohexanoate = (3S,5S)-3,5-diaminohexanoate (RHEA:21736)
Comments:
- This enzyme is a member of the 'AdoMet radical' (radical SAM) family.
- A 5'-deoxyadenosyl radical is generated during the reaction cycle by reductive cleavage of adenosylcobalamin, which is regenerated at the end of the reaction.
- Formerly EC 5.4.3.4.
Cofactors recorded on its proteins: adenosylcob(III)alamin (4), pyridoxal 5'-phosphate (4)
Pathways recorded on its proteins:
- Amino-acid metabolism; lysine degradation (2)
- Amino-acid degradation; L-lysine degradation via acetate pathway (2)

Swiss-Prot proteins (4 in 2 organisms):
- Acetoanaerobium sticklandii (strain ATCC 12662 / DSM 519 / JCM 1433 / CCUG 9281 / NCIMB 10654 / HF) (Clostridium sticklandii): kamD (E3PRJ5), kamE (E3PRJ4)
- Fusobacterium nucleatum subsp. nucleatum (strain ATCC 25586 / DSM 15643 / BCRC 10681 / CIP 101130 / JCM 8532 / KCTC 2640 / LMG 13131 / VPI 4355): FN1863 (Q8RHX7), FN1862 (Q8RHX8)
